Organism: Malacoplasma penetrans (strain HF-2) (Mycoplasma penetrans)

Sub-pathway: L-asparagine from L-aspartate (ammonia route)
Step 1 of 1: Aspartate--ammonia ligase, gene asnA (MYPE1480), UniProt Q8EWQ5, EC 6.3.1.1
  L-aspartate + NH4(+) + ATP = L-asparagine + AMP + diphosphate + H(+) [RHEA:11372]
  Location: Cytoplasm
  Evidence for the pathway: by sequence model

Pathway: L-asparagine biosynthesis (amino-acid biosynthesis) in Malacoplasma penetrans (strain HF-2) (Mycoplasma penetrans).
